# FXG1, alpha-L-fucosidase 1 (Arabidopsis thaliana)

Lipid-related gene in the LIPID MAPS Proteome Database (LMP009846). Gene ID 843109. UniProt Q9FXE5.

Synonyms: alpha-fucosidase 1; Arabidopsis thaliana alpha-fucosidase 1; ATFXG1; F12A21.4; F12A21_4; FXG1
Alternate names: alpha-L-fucosidase 1
EC Number: 3.2.1.51
Summary: Encodes a protein with α-fucosidase activity. The activity was assessed on 2'-fucosyl-lactitol. AtFXG1 was able to remove the t-fucosyl residues of XXFG xyloglucan oligosaccharides.
Catalytic Activity: An alpha-L-fucoside + H(2)O = L-fucose + an alcohol.
Function: Hydrolyzes alpha-1,2-linked fucose. Also active on fucosylated xyloglucan oligosaccharides. {ECO:0000269 PubMed:11788770}.
Similarity: Belongs to the 'GDSL' lipolytic enzyme family. {ECO:0000305}.
Subcellular Location: Secreted, extracellular space, apoplast {ECO:0000269 PubMed:11788770, ECO:0000269 PubMed:16267099}.
Tissue Specificity: High expression in younger leaves and in the apical region of the inflorescence stem. {ECO:0000269 PubMed:16267099}.
KEGG pathways: Other glycan degradation
GO function: alpha-L-fucosidase activity (IDA); hydrolase activity, acting on ester bonds (IEA)
GO process: lipid metabolic process (IEA)
GO component: apoplast (IEA); plant-type cell wall (IDA)
Domains: Lipase, GDSL